Dihydrocodeine thiocyanate
KEGG drug D07832
Also called: Paracodin (TN)

Properties:
  Formula: C18H23NO3. CHNS
  Exact mass: 360.1508
  Mol weight: 360.47

Efficacy:
  Analgesic (narcotic), Antitussive, Opioid receptor agonist

Targets:
  OPRM1

Pathways of the targets:
  Neuroactive ligand-receptor interaction (hsa04080)

Metabolism:
  Enzyme: UGT2B7, UGT2B4; CYP3A4, CYP2D6

Class:
  Neuropsychiatric agent
  DG01564  Opioid receptor agonist
  DG01563  mu-Opioid receptor agonist
  Analgesic
  DG01984  Opioid analgesics
  Metabolizing enzyme substrate
  DG01644  CYP2D6 substrate
  DG01633  CYP3A/CYP3A4 substrate
  DG02913  CYP3A4 substrate
  DG02924  UGT substrate
  DG03189  UGT2B4 substrate
  DG03190  UGT2B7 substrate

Classification:
  Anatomical Therapeutic Chemical (ATC) classification > N NERVOUS SYSTEM > N02 ANALGESICS > N02A OPIOIDS > N02AA Natural opium alkaloids > N02AA08 Dihydrocodeine
  Drug groups > Neuropsychiatric agent > DG01564  Opioid receptor agonist > DG01563  mu-Opioid receptor agonist > DG00814  Dihydrocodeine
  Drug groups > Analgesic > DG01984  Opioid analgesics > DG00814  Dihydrocodeine
  Drug groups > Metabolizing enzyme substrate > DG01644  CYP2D6 substrate > DG00814  Dihydrocodeine
  Drug groups > Metabolizing enzyme substrate > DG01633  CYP3A/CYP3A4 substrate > DG02913  CYP3A4 substrate > DG00814  Dihydrocodeine
  Drug groups > Metabolizing enzyme substrate > DG02924  UGT substrate > DG03189  UGT2B4 substrate > DG00814  Dihydrocodeine
  Drug groups > Metabolizing enzyme substrate > DG02924  UGT substrate > DG03190  UGT2B7 substrate > DG00814  Dihydrocodeine
  Target-based classification of drugs > G Protein-coupled receptors > Rhodopsin family > Opioid > OPRM1
  Drug metabolizing enzymes and transporters [br08309.html] > Drug metabolizing enzymes

Comment:
  Opioid alkaloid
  ATC code: N02AA08
  Chemical structure group: DG00814
  Product (DG00814): D01481<JP>

Cross-references:
  CAS: 84824-87-3
  PubChem: 96024529
  LigandBox: D07832
  J-GLOBAL: J311.720K
